Curated chemical-gene interactions, Comparative Toxicogenomics Database
Organism: Daphnia pulex

Interactions in context:
- [SNI protein results in increased reduction of 4-oxo-2-nonenal] which results in increased abundance of the compound (PMID 35085582)

Compound: 4-hydroxy-2-nonenal (MeSH C027576)
